Dual specificity mitogen-activated protein kinase kinase 2 (MAP2K2, UniProt P36507)

Organism: Homo sapiens
EC: 2.7.12.2

Reactions catalysed:
Mitogen-activated protein kinase 1 => Mitogen-activated protein kinase 1 + Phosphate

Reactions it takes part in:
Dual specificity mitogen-activated protein kinase kinase 2 => Dual specificity mitogen-activated protein kinase kinase 2 + Phosphate; catalysed by Ras-related protein Rap-1A, Serine/threonine-protein kinase B-raf
RAF proto-oncogene serine/threonine-protein kinase without zinc => Active Dual specificity mitogen-activated protein kinase kinase 1 + Dual specificity mitogen-activated protein kinase kinase 2
RAF proto-oncogene serine/threonine-protein kinase without zinc => Dual specificity mitogen-activated protein kinase kinase + Dual specificity mitogen-activated protein kinase kinase 2
RAF proto-oncogene serine/threonine-protein kinase without zinc => Dual specificity mitogen-activated protein kinase kinase 1 + Dual specificity mitogen-activated protein kinase kinase 2
Dual specificity mitogen-activated protein kinase kinase 2 => ERK1, ERK2

Function:
Catalyzes the concomitant phosphorylation of a threonine and a tyrosine residue in a Thr-Glu-Tyr sequence located in MAP kinases. Activates the ERK1 and ERK2 MAP kinases